Pathway figure: Ptk7 and Mcc, Unfancied Components in Non-Canonical Wnt Signaling and Cancer
Paper: PMC4963810
Automatic matches of the figure's words to Homo sapiens gene names (unchecked): GSK3B, CTNNB1, APC, LRP6, LRP5
